Soyasapogenol B 3-O-D-glucuronide (cpd21009) in ModelSEED biochemistry

formula C36H57O9, charge -1, mass 634.0; SMILES CC1(C)C[C@@H](O)[C@]2(C)CC[C@]3(C)C(=CC[C@@H]4[C@@]5(C)CC[C@H](O[C@@H]6O[C@H](C(=O)[O-])[C@@H](O)[C@H](O)[C@H]6O)[C@](C)(CO)[C@@H]5CC[C@]43C)[C@@H]2C1; InChIKey NARQRJFIZNOSJV-JIHAXZPOSA-M

Synonyms: (3beta,22beta)-22,24-dihydroxyolean-12-en-3-yl beta-D-glucopyranosiduronate; Soyasapogenol B 3-O-beta-D-glucuronide; soyasapogenol B 3-O-beta-D-glucuronate; soyasapogenol B 3-O-beta-glucuronide(1-)

KEGG C19763; ChEBI 62441

Formed in:
- UDPglucuronate + Soyasapogenol B <=> UDP + H+ + Soyasapogenol B 3-O-D-glucuronide (rxn16480, EC 2.4.1.262)
Consumed in:
- UDP-galactose + Soyasapogenol B 3-O-D-glucuronide <=> UDP + H+ + Soyasaponin III (rxn16599, EC 2.4.1.272)
- Soyasapogenol B 3-O-D-glucuronide + UDP-D-galactopyranose <=> UDP + H+ + Soyasaponin III (rxn50007)